Itga2 (MGI:MGI:96600)
Organism: Mus musculus
Type: Gene Ontology causal activity model

Other statements:
- Itga2 (located in basal part of cell (part of metanephros)) [PMID 11767049]
- Itga2 (located in cell surface) [PMID 20818394]
- Itga2 (located in cell surface) [PMID 28032533]
- Itga2 (located in external side of plasma membrane (part of T cell)) [PMID 16973387]
- Itga2 (located in external side of plasma membrane (part of lymphocyte)) [PMID 14707119]
- Itga2 (located in external side of plasma membrane (part of natural killer cell)) [PMID 19648922]